Curcumin Inhibits Lysophosphatidic Acid Mediated MCP-1 Expression via Blocking ROCK Signalling
Curcumin Inhibits Lysophosphatidic Acid Mediated MCP-1 Expression via Blocking ROCK Signalling. Ying Zhou, et al. Molecules. 2021 Apr;26(8):2320. PMC8073974, F7

A schematic showing the mechanism of curcumin inhibiting of LPA mediated MCP-1 expression. In VSMCs, LPA via LPAR5 transactivates the TGFBR1 in a ROCK dependent manner. LPA mediated MCP-1 expression is regulated by the TGFBR1 transactivation pathway. Curcumin blocks LPA mediated TGFBR1 transactivation and MCP-1 expression via inhibiting ROCK signalling.

Candidate Homo sapiens genes, from OCR of the figure and alias matching: LPA, LPAR5, TGFBR1, VV
